A compound

Properties:
  Formula: C39H41NO19
  Exact mass: 827.2273
  Mol weight: 827.74

Classification:
  Lipids > PK  Polyketides > PK13 Aromatic polyketides > PK1312 Other aromatic polyketides

The compound described above: Benanomicin A
KEGG compound C06788

Cross-references:
  CAS: 116249-65-1
  PubChem: 9008
  ChEBI: 3010
  KNApSAcK: C00017923
